EC 3.1.4.52: cyclic-guanylate-specific phosphodiesterase

Reaction catalysed:
- 3',3'-c-di-GMP + H2O = 5'-phosphoguanylyl(3'->5')guanosine + H(+)
Other names: c-di-GMP-specific phosphodiesterase; PDEA1; phosphodiesterase A1
Comments:
- Inhibited by Ca(2+) and Zn(2+).
- Linearizes cyclic di-3',5'-guanylate, the product of EC 2.7.7.65 and an allosteric activator of EC 2.4.1.12 rendering it inactive.
- It is the balance between these two enzymes that determines the cellular level of cyclic di-3',5'-guanylate.
Class: Hydrolases (EC 3.-.-.-) > Acting on ester bonds (EC 3.1.-.-) > Phosphoric diester hydrolases (EC 3.1.4.-)
Rhea reactions: 3',3'-c-di-GMP + H2O = 5'-phosphoguanylyl(3'->5')guanosine + H(+) (RHEA:24902)
Cofactors recorded on its proteins: Mg(2+) (8), Mn(2+) (2), heme (1)

Swiss-Prot proteins (23 in 8 organisms):
- Bacillus subtilis (strain 168): pdeH (P14203)
- Borreliella burgdorferi (strain ATCC 35210 / DSM 4680 / CIP 102532 / B31) (Borrelia burgdorferi): pdeA (O51338)
- Escherichia coli (strain K12): dosP (P76129), pdeA (P23842), pdeB (P77473), pdeC (P32701), pdeD (P76261), pdeF (P77172), pdeG (P75995), pdeH (P37646), pdeK (P37649), pdeL (P21514), pdeN (P76446), pdeR (P77334)
- Pseudomonas aeruginosa (strain ATCC 15692 / DSM 22644 / CIP 104116 / JCM 14847 / LMG 12228 / 1C / PRS 101 / PAO1): PA2567 (Q9I0R8), mucR (Q9I310), nbdA (Q9HYT3), rocR (Q9HX69)
- Salmonella typhimurium (strain LT2 / SGSC1412 / ATCC 700720): STM0551 (Q8ZR64)
- Shewanella oneidensis (strain ATCC 700550 / JCM 31522 / CIP 106686 / LMG 19005 / NCIMB 14063 / MR-1): pdeB (Q8EJM6)
- Vibrio cholerae serotype O1 (strain ATCC 39315 / El Tor Inaba N16961): cdgJ (Q9KVK6), cdpA (Q9KVL2)
- Vibrio parahaemolyticus serotype O3:K6 (strain RIMD 2210633): tpdA (Q87NI7)
